Pathway figure: Diabetic stressors lead to Schwann cell dysfunction and neurodegeneration
Paper: Peripheral Glial Cells in the Development of Diabetic Neuropathy. Nádia Pereira Gonçalves, et al. Front Neurol. 2018;9:268. PMC5940740, Figure 2
Automatic matches of the figure's words to Homo sapiens gene names (unchecked): DHH, CNTF, IGF1, BAD, RHO

Caption: Diabetic stressors lead to Schwann cell dysfunction and neurodegeneration. (A) Schematic illustration of the main developmental transitions of Schwann cells. Dashed arrows denote the reversibility of the final stage, where mature myelinating and non-myelinating cells might dedifferentiate as a result of injury or disease. (B) Elevated glucose levels are shunted into the polyol pathway by aldose reductase, depleting cytosolic NADH, and ultimately reducing regeneration of glutathione, an important cellular antioxidant. Consequently, glucose metabolism generates local oxidative damage, reduces the production of neurotrophic factors, activates the ER stress, and causes DNA damage, all of which drives the cells to an immature phenotype. Signs of mitochondrial stress triggered by hyperglycemia are also evident in Schwann cells by the increased expression of ATP synthase subunits and respiratory chain complexes I, III, IV, and V, thus increasing oxygen consumption and apoptotic signaling events. As a result, acylcarnitines are released from stressed Schwann cells, leading to axonal degeneration and fiber loss. AGE activation of RAGE and/or TLR induces downstream signaling events mediated, at least in part, by the activation of MAPK and NF-κB with consequent transcription of inflammatory cytokines and oxidative stress molecules. Schwann cells have been recognized as immune-competent cells, expressing MHC class II molecules and several cytokine receptors such as IL-6R, IL-1R, and TNFR. Since MHC II antigen reactivity was detected in Schwann cells from patients suffering from diabetic neuropathy, it is plausible that these cells might be functioning as antigen processing and presenting cells contributing to immune responses within the peripheral nerves. Abbreviations: AGE, advanced glycation end products; RAGE, receptor for advanced glycation end products; TLRS, toll-like receptors; MAPK, mitogen-activated protein kinase; P0, protein 0; NF-κB, nuclear factor κB; NADPH, nicotinamide adenine dinucleotide phosphate-oxidase; IGF1, insulin-like growth factor 1; ROS, reactive oxygen species; ER, endoplasmic reticulum; CSP-9, caspase-9; IL-6R, interleukin-6 receptor; IL-1R, IL-1 receptor; TNFR, tumor necrosis factor receptor; MHCII, major histocompatibility complex II.
